Automatic matches of the figure's words to Homo sapiens gene names (unchecked): MTOR, EIF4E, RHEB, TSC2, EIF4B, RAC1, BCR, SYK, CD19, CD37, PTEN, RBL2, BAD, RXRA, MDM2, GRB2, SRF, MAX, FLNA, JUND, TNF, ELK1, TRADD, TRAF2, FAS, CD14, DAXX, MEF2C, TAB2, TRAF6, ECSIT, NLK, EGF

Caption: Key enriched KEGG signaling pathways associated with GMPE targets, including (A) PI3K-Akt signaling pathway (hsa04151), and (B) MAPK signaling pathway (hsa04010), illustrating molecular nodes involved in neuronal survival, inflammation, and stress response. Pathway diagrams were reproduced according to KEGG guidelines [52]
Paper: Mapping the Polar Neuro-Interactome of Garcinia mangostana Against the AD-PD-ALS Nexus. Rahni Hossain, et al. Life (Basel). 2026 Apr;16(4). PMC13117457, F7
Pathway figure: Mapping the Polar Neuro-Interactome of Garcinia mangostana Against the AD-PD-ALS Nexus
